Organism: Vibrio cholerae serotype O1 (strain ATCC 39315 / El Tor Inaba N16961)

Sub-pathway: carbamoyl phosphate from L-arginine
Step 1 of 2: Arginine deiminase, gene arcA (VC_0423), UniProt Q9KUU2, EC 3.5.3.6
  L-arginine + H2O = L-citrulline + NH4(+) [RHEA:19597]
  Location: Cytoplasm
  Evidence for the pathway: by sequence model

Pathway: L-arginine degradation via ADI pathway (amino-acid degradation) in Vibrio cholerae serotype O1 (strain ATCC 39315 / El Tor Inaba N16961).
